Pathway figure: Schematic diagrams of the signal transduction in TCDD-induced MUC5AC gene expression and the conventional AhR pathway in the activation of CYP1A1 expression
Paper: 2,3,7,8-Tetrachlorodibenzo-p-dioxin–Induced MUC5AC Expression. Yong C. Lee, et al. Am J Respir Cell Mol Biol. 2011 Aug;45(2):270-276. PMC3175556, F7
Possible Homo sapiens genes, matched automatically to the figure's text: EGFR, AHR, SP1, ARNT

Caption: Schematic diagrams of the signal transduction in TCDD-induced MUC5AC gene expression and the conventional AhR pathway in the activation of CYP1A1 expression. The shaded region indicates the signaling pathway of TCDD-induced MUC5AC gene expression. ARNT, AhR nuclear translocator; DRE, dioxin response element; HSP, heat shock protein; MEK, MAPK kinase.
